Curated chemical-gene interactions, Comparative Toxicogenomics Database (part 9 of 10)
Organism: Danio rerio

- the compound inhibits the reaction [RX3 gene mutant form affects the expression of SLC4A4A mRNA] (PMID 27941970)
- the compound inhibits the reaction [RX3 gene mutant form affects the expression of SLC51A mRNA] (PMID 27941970)
- the compound inhibits the reaction [RX3 gene mutant form affects the expression of SLC5A6A mRNA] (PMID 27941970)
- the compound inhibits the reaction [RX3 gene mutant form affects the expression of SLC5A8L mRNA] (PMID 27941970)
- the compound inhibits the reaction [RX3 gene mutant form affects the expression of SLC61A1 mRNA] (PMID 27941970)
- the compound inhibits the reaction [RX3 gene mutant form affects the expression of SLC6A11A mRNA] (PMID 27941970)
- the compound inhibits the reaction [RX3 gene mutant form affects the expression of SLC6A18 mRNA] (PMID 27941970)
- the compound inhibits the reaction [RX3 gene mutant form affects the expression of SLC7A2 mRNA] (PMID 27941970)
- the compound inhibits the reaction [RX3 gene mutant form affects the expression of SLC7A7 mRNA] (PMID 27941970)
- the compound inhibits the reaction [RX3 gene mutant form affects the expression of SLC8A2B mRNA] (PMID 27941970)
- the compound inhibits the reaction [RX3 gene mutant form affects the expression of SLC9A6A mRNA] (PMID 27941970)
- the compound inhibits the reaction [RX3 gene mutant form affects the expression of SLC9D1 mRNA] (PMID 27941970)
- the compound inhibits the reaction [RX3 gene mutant form affects the expression of SLCO2B1 mRNA] (PMID 27941970)
- the compound inhibits the reaction [RX3 gene mutant form affects the expression of SLIT3 mRNA] (PMID 27941970)
- the compound inhibits the reaction [RX3 gene mutant form affects the expression of SLITRK4 mRNA] (PMID 27941970)
- the compound inhibits the reaction [RX3 gene mutant form affects the expression of SLITRK5 mRNA] (PMID 27941970)
- the compound inhibits the reaction [RX3 gene mutant form affects the expression of SLKB mRNA] (PMID 27941970)
- the compound inhibits the reaction [RX3 gene mutant form affects the expression of SLX4 mRNA] (PMID 27941970)
- the compound inhibits the reaction [RX3 gene mutant form affects the expression of SLX9 mRNA] (PMID 27941970)
- the compound inhibits the reaction [RX3 gene mutant form affects the expression of SMAD5 mRNA] (PMID 27941970)
- the compound inhibits the reaction [RX3 gene mutant form affects the expression of SMAD9 mRNA] (PMID 27941970)
- the compound inhibits the reaction [RX3 gene mutant form affects the expression of SMARCA2 mRNA] (PMID 27941970)
- the compound inhibits the reaction [RX3 gene mutant form affects the expression of SMARCAD1A mRNA] (PMID 27941970)
- the compound inhibits the reaction [RX3 gene mutant form affects the expression of SMARCD2 mRNA] (PMID 27941970)
- the compound inhibits the reaction [RX3 gene mutant form affects the expression of SMCO4 mRNA] (PMID 27941970)
- the compound inhibits the reaction [RX3 gene mutant form affects the expression of SMFN mRNA] (PMID 27941970)
- the compound inhibits the reaction [RX3 gene mutant form affects the expression of SMIM29 mRNA] (PMID 27941970)
- the compound inhibits the reaction [RX3 gene mutant form affects the expression of SMPDL3B mRNA] (PMID 27941970)
- the compound inhibits the reaction [RX3 gene mutant form affects the expression of SMPX mRNA] (PMID 27941970)
- the compound inhibits the reaction [RX3 gene mutant form affects the expression of SMX5 mRNA] (PMID 27941970)
- the compound inhibits the reaction [RX3 gene mutant form affects the expression of SMYD5 mRNA] (PMID 27941970)
- the compound inhibits the reaction [RX3 gene mutant form affects the expression of SNAP23.2 mRNA] (PMID 27941970)
- the compound inhibits the reaction [RX3 gene mutant form affects the expression of SNAP47 mRNA] (PMID 27941970)
- the compound inhibits the reaction [RX3 gene mutant form affects the expression of SNRPD1 mRNA] (PMID 27941970)
- the compound inhibits the reaction [RX3 gene mutant form affects the expression of SNRPD3L mRNA] (PMID 27941970)
- the compound inhibits the reaction [RX3 gene mutant form affects the expression of SNRPD3 mRNA] (PMID 27941970)
- the compound inhibits the reaction [RX3 gene mutant form affects the expression of SNU13A mRNA] (PMID 27941970)
- the compound inhibits the reaction [RX3 gene mutant form affects the expression of SNU13B mRNA] (PMID 27941970)
- the compound inhibits the reaction [RX3 gene mutant form affects the expression of SNX13 mRNA] (PMID 27941970)
- the compound inhibits the reaction [RX3 gene mutant form affects the expression of SNX14 mRNA] (PMID 27941970)
- the compound inhibits the reaction [RX3 gene mutant form affects the expression of SNX33 mRNA] (PMID 27941970)
- the compound inhibits the reaction [RX3 gene mutant form affects the expression of SNX5 mRNA] (PMID 27941970)
- the compound inhibits the reaction [RX3 gene mutant form affects the expression of SNX7 mRNA] (PMID 27941970)
- the compound inhibits the reaction [RX3 gene mutant form affects the expression of SNX8A mRNA] (PMID 27941970)
- the compound inhibits the reaction [RX3 gene mutant form affects the expression of SOBPA mRNA] (PMID 27941970)
- the compound inhibits the reaction [RX3 gene mutant form affects the expression of SOD2 mRNA] (PMID 27941970)
- the compound inhibits the reaction [RX3 gene mutant form affects the expression of SORD mRNA] (PMID 27941970)
- the compound inhibits the reaction [RX3 gene mutant form affects the expression of SORL1 mRNA] (PMID 27941970)
- the compound inhibits the reaction [RX3 gene mutant form affects the expression of SOUL4 mRNA] (PMID 27941970)
- the compound inhibits the reaction [RX3 gene mutant form affects the expression of SOX11B mRNA] (PMID 27941970)
- the compound inhibits the reaction [RX3 gene mutant form affects the expression of SOX14 mRNA] (PMID 27941970)
- the compound inhibits the reaction [RX3 gene mutant form affects the expression of SOX19A mRNA] (PMID 27941970)
- the compound inhibits the reaction [RX3 gene mutant form affects the expression of SOX2 mRNA] (PMID 27941970)
- the compound inhibits the reaction [RX3 gene mutant form affects the expression of SOX3 mRNA] (PMID 27941970)
- the compound inhibits the reaction [RX3 gene mutant form affects the expression of SOX5 mRNA] (PMID 27941970)
- the compound inhibits the reaction [RX3 gene mutant form affects the expression of SOX6 mRNA] (PMID 27941970)
- the compound inhibits the reaction [RX3 gene mutant form affects the expression of SOX9B mRNA] (PMID 27941970)
- the compound inhibits the reaction [RX3 gene mutant form affects the expression of SP8B mRNA] (PMID 27941970)
- the compound inhibits the reaction [RX3 gene mutant form affects the expression of SPAG9B mRNA] (PMID 27941970)
- the compound inhibits the reaction [RX3 gene mutant form affects the expression of SPARC mRNA] (PMID 27941970)
- the compound inhibits the reaction [RX3 gene mutant form affects the expression of SPAST mRNA] (PMID 27941970)
- the compound inhibits the reaction [RX3 gene mutant form affects the expression of SPCS1 mRNA] (PMID 27941970)
- the compound inhibits the reaction [RX3 gene mutant form affects the expression of SPECC1LB mRNA] (PMID 27941970)
- the compound inhibits the reaction [RX3 gene mutant form affects the expression of SPEGA mRNA] (PMID 27941970)
- the compound inhibits the reaction [RX3 gene mutant form affects the expression of SPG7 mRNA] (PMID 27941970)
- the compound inhibits the reaction [RX3 gene mutant form affects the expression of SPI1B mRNA] (PMID 27941970)
- the compound inhibits the reaction [RX3 gene mutant form affects the expression of SPIN1 mRNA] (PMID 27941970)
- the compound inhibits the reaction [RX3 gene mutant form affects the expression of SPNS1 mRNA] (PMID 27941970)
- the compound inhibits the reaction [RX3 gene mutant form affects the expression of SPOCK2 mRNA] (PMID 27941970)
- the compound inhibits the reaction [RX3 gene mutant form affects the expression of SPPL2 mRNA] (PMID 27941970)
- the compound inhibits the reaction [RX3 gene mutant form affects the expression of SPRED2A mRNA] (PMID 27941970)
- the compound inhibits the reaction [RX3 gene mutant form affects the expression of SPSB3A mRNA] (PMID 27941970)
- the compound inhibits the reaction [RX3 gene mutant form affects the expression of SPSB3B mRNA] (PMID 27941970)
- the compound inhibits the reaction [RX3 gene mutant form affects the expression of SPTAN1 mRNA] (PMID 27941970)
- the compound inhibits the reaction [RX3 gene mutant form affects the expression of SPTB mRNA] (PMID 27941970)
- the compound inhibits the reaction [RX3 gene mutant form affects the expression of SPTBN4 mRNA] (PMID 27941970)
- the compound inhibits the reaction [RX3 gene mutant form affects the expression of SPTLC1 mRNA] (PMID 27941970)
- the compound inhibits the reaction [RX3 gene mutant form affects the expression of SQLEA mRNA] (PMID 27941970)
- the compound inhibits the reaction [RX3 gene mutant form affects the expression of SQOR mRNA] (PMID 27941970)
- the compound inhibits the reaction [RX3 gene mutant form affects the expression of SQSTM1 mRNA] (PMID 27941970)
- the compound inhibits the reaction [RX3 gene mutant form affects the expression of SRD5A2A mRNA] (PMID 27941970)
- the compound inhibits the reaction [RX3 gene mutant form affects the expression of SREK1 mRNA] (PMID 27941970)
- the compound inhibits the reaction [RX3 gene mutant form affects the expression of SRGN mRNA] (PMID 27941970)
- the compound inhibits the reaction [RX3 gene mutant form affects the expression of SRI mRNA] (PMID 27941970)
- the compound inhibits the reaction [RX3 gene mutant form affects the expression of SRM mRNA] (PMID 27941970)
- the compound inhibits the reaction [RX3 gene mutant form affects the expression of SRP54 mRNA] (PMID 27941970)
- the compound inhibits the reaction [RX3 gene mutant form affects the expression of SRP9 mRNA] (PMID 27941970)
- the compound inhibits the reaction [RX3 gene mutant form affects the expression of SRPRB mRNA] (PMID 27941970)
- the compound inhibits the reaction [RX3 gene mutant form affects the expression of SRPX mRNA] (PMID 27941970)
- the compound inhibits the reaction [RX3 gene mutant form affects the expression of SRRM4 mRNA] (PMID 27941970)
- the compound inhibits the reaction [RX3 gene mutant form affects the expression of SSH2B mRNA] (PMID 27941970)
- the compound inhibits the reaction [RX3 gene mutant form affects the expression of SSPN mRNA] (PMID 27941970)
- the compound inhibits the reaction [RX3 gene mutant form affects the expression of SSR3 mRNA] (PMID 27941970)
- the compound inhibits the reaction [RX3 gene mutant form affects the expression of ST3GAL3A mRNA] (PMID 27941970)
- the compound inhibits the reaction [RX3 gene mutant form affects the expression of ST7 mRNA] (PMID 27941970)
- the compound inhibits the reaction [RX3 gene mutant form affects the expression of STAG1A mRNA] (PMID 27941970)
- the compound inhibits the reaction [RX3 gene mutant form affects the expression of STAG1B mRNA] (PMID 27941970)
- the compound inhibits the reaction [RX3 gene mutant form affects the expression of STAG2A mRNA] (PMID 27941970)
- the compound inhibits the reaction [RX3 gene mutant form affects the expression of STAM2 mRNA] (PMID 27941970)
- the compound inhibits the reaction [RX3 gene mutant form affects the expression of STAM mRNA] (PMID 27941970)
- the compound inhibits the reaction [RX3 gene mutant form affects the expression of STAP2A mRNA] (PMID 27941970)
- the compound inhibits the reaction [RX3 gene mutant form affects the expression of STARD3NL mRNA] (PMID 27941970)
- the compound inhibits the reaction [RX3 gene mutant form affects the expression of STAT1A mRNA] (PMID 27941970)
- the compound inhibits the reaction [RX3 gene mutant form affects the expression of STAT2 mRNA] (PMID 27941970)
- the compound inhibits the reaction [RX3 gene mutant form affects the expression of STAT3 mRNA] (PMID 27941970)
- the compound inhibits the reaction [RX3 gene mutant form affects the expression of STAT4 mRNA] (PMID 27941970)
- the compound inhibits the reaction [RX3 gene mutant form affects the expression of STAU2 mRNA] (PMID 27941970)
- the compound inhibits the reaction [RX3 gene mutant form affects the expression of STC1L mRNA] (PMID 27941970)
- the compound inhibits the reaction [RX3 gene mutant form affects the expression of STC2A mRNA] (PMID 27941970)
- the compound inhibits the reaction [RX3 gene mutant form affects the expression of STIM1B mRNA] (PMID 27941970)
- the compound inhibits the reaction [RX3 gene mutant form affects the expression of STK10 mRNA] (PMID 27941970)
- the compound inhibits the reaction [RX3 gene mutant form affects the expression of STK17AL mRNA] (PMID 27941970)
- the compound inhibits the reaction [RX3 gene mutant form affects the expression of STK24A mRNA] (PMID 27941970)
- the compound inhibits the reaction [RX3 gene mutant form affects the expression of STK26 mRNA] (PMID 27941970)
- the compound inhibits the reaction [RX3 gene mutant form affects the expression of STK36 mRNA] (PMID 27941970)
- the compound inhibits the reaction [RX3 gene mutant form affects the expression of STMN4L mRNA] (PMID 27941970)
- the compound inhibits the reaction [RX3 gene mutant form affects the expression of STOM mRNA] (PMID 27941970)
- the compound inhibits the reaction [RX3 gene mutant form affects the expression of STOX2B mRNA] (PMID 27941970)
- the compound inhibits the reaction [RX3 gene mutant form affects the expression of STRA6 mRNA] (PMID 27941970)
- the compound inhibits the reaction [RX3 gene mutant form affects the expression of STRIP2 mRNA] (PMID 27941970)
- the compound inhibits the reaction [RX3 gene mutant form affects the expression of STRN3 mRNA] (PMID 27941970)
- the compound inhibits the reaction [RX3 gene mutant form affects the expression of STX12L mRNA] (PMID 27941970)
- the compound inhibits the reaction [RX3 gene mutant form affects the expression of STX1B mRNA] (PMID 27941970)
- the compound inhibits the reaction [RX3 gene mutant form affects the expression of STXBP2 mRNA] (PMID 27941970)
- the compound inhibits the reaction [RX3 gene mutant form affects the expression of STXBP3 mRNA] (PMID 27941970)
- the compound inhibits the reaction [RX3 gene mutant form affects the expression of SUB1B mRNA] (PMID 27941970)
- the compound inhibits the reaction [RX3 gene mutant form affects the expression of SUCLG1 mRNA] (PMID 27941970)
- the compound inhibits the reaction [RX3 gene mutant form affects the expression of SUCLG2 mRNA] (PMID 27941970)
- the compound inhibits the reaction [RX3 gene mutant form affects the expression of SULF1 mRNA] (PMID 27941970)
- the compound inhibits the reaction [RX3 gene mutant form affects the expression of SULF2A mRNA] (PMID 27941970)
- the compound inhibits the reaction [RX3 gene mutant form affects the expression of SULT1ST1 mRNA] (PMID 27941970)
- the compound inhibits the reaction [RX3 gene mutant form affects the expression of SULT1ST3 mRNA] (PMID 27941970)
- the compound inhibits the reaction [RX3 gene mutant form affects the expression of SULT5A1 mRNA] (PMID 27941970)
- the compound inhibits the reaction [RX3 gene mutant form affects the expression of SUPV3L1 mRNA] (PMID 27941970)
- the compound inhibits the reaction [RX3 gene mutant form affects the expression of SURF1 mRNA] (PMID 27941970)
- the compound inhibits the reaction [RX3 gene mutant form affects the expression of SUZ12A mRNA] (PMID 27941970)
- the compound inhibits the reaction [RX3 gene mutant form affects the expression of SVOPA mRNA] (PMID 27941970)
- the compound inhibits the reaction [RX3 gene mutant form affects the expression of SVOPL mRNA] (PMID 27941970)
- the compound inhibits the reaction [RX3 gene mutant form affects the expression of SYNE1A mRNA] (PMID 27941970)
- the compound inhibits the reaction [RX3 gene mutant form affects the expression of SYNE1B mRNA] (PMID 27941970)
- the compound inhibits the reaction [RX3 gene mutant form affects the expression of SYNE2B mRNA] (PMID 27941970)
- the compound inhibits the reaction [RX3 gene mutant form affects the expression of SYNGR2A mRNA] (PMID 27941970)
- the compound inhibits the reaction [RX3 gene mutant form affects the expression of SYNGR3A mRNA] (PMID 27941970)
- the compound inhibits the reaction [RX3 gene mutant form affects the expression of SYNPO2B mRNA] (PMID 27941970)
- the compound inhibits the reaction [RX3 gene mutant form affects the expression of SYT12 mRNA] (PMID 27941970)
- the compound inhibits the reaction [RX3 gene mutant form affects the expression of SYT14B mRNA] (PMID 27941970)
- the compound inhibits the reaction [RX3 gene mutant form affects the expression of SYT1A mRNA] (PMID 27941970)
- the compound inhibits the reaction [RX3 gene mutant form affects the expression of SYT2A mRNA] (PMID 27941970)
- the compound inhibits the reaction [RX3 gene mutant form affects the expression of SYT2 mRNA] (PMID 27941970)
- the compound inhibits the reaction [RX3 gene mutant form affects the expression of SYT8 mRNA] (PMID 27941970)
- the compound inhibits the reaction [RX3 gene mutant form affects the expression of SYT9B mRNA] (PMID 27941970)
- the compound inhibits the reaction [RX3 gene mutant form affects the expression of SZT2 mRNA] (PMID 27941970)
- the compound inhibits the reaction [RX3 gene mutant form affects the expression of TACO1 mRNA] (PMID 27941970)
- the compound inhibits the reaction [RX3 gene mutant form affects the expression of TAF1A mRNA] (PMID 27941970)
- the compound inhibits the reaction [RX3 gene mutant form affects the expression of TAF9 mRNA] (PMID 27941970)
- the compound inhibits the reaction [RX3 gene mutant form affects the expression of TANGO6 mRNA] (PMID 27941970)
- the compound inhibits the reaction [RX3 gene mutant form affects the expression of TAPT1A mRNA] (PMID 27941970)
- the compound inhibits the reaction [RX3 gene mutant form affects the expression of TAX1BP1A mRNA] (PMID 27941970)
- the compound inhibits the reaction [RX3 gene mutant form affects the expression of TAX1BP3 mRNA] (PMID 27941970)
- the compound inhibits the reaction [RX3 gene mutant form affects the expression of TBC1D12A mRNA] (PMID 27941970)
- the compound inhibits the reaction [RX3 gene mutant form affects the expression of TBC1D15 mRNA] (PMID 27941970)
- the compound inhibits the reaction [RX3 gene mutant form affects the expression of TBC1D1 mRNA] (PMID 27941970)
- the compound inhibits the reaction [RX3 gene mutant form affects the expression of TBC1D30 mRNA] (PMID 27941970)
- the compound inhibits the reaction [RX3 gene mutant form affects the expression of TBCELB mRNA] (PMID 27941970)
- the compound inhibits the reaction [RX3 gene mutant form affects the expression of TBCE mRNA] (PMID 27941970)
- the compound inhibits the reaction [RX3 gene mutant form affects the expression of TBK1 mRNA] (PMID 27941970)
- the compound inhibits the reaction [RX3 gene mutant form affects the expression of TBL1XR1A mRNA] (PMID 27941970)
- the compound inhibits the reaction [RX3 gene mutant form affects the expression of TCEA2 mRNA] (PMID 27941970)
- the compound inhibits the reaction [RX3 gene mutant form affects the expression of TCEB3 mRNA] (PMID 27941970)
- the compound inhibits the reaction [RX3 gene mutant form affects the expression of TCF12 mRNA] (PMID 27941970)
- the compound inhibits the reaction [RX3 gene mutant form affects the expression of TCF3A mRNA] (PMID 27941970)
- the compound inhibits the reaction [RX3 gene mutant form affects the expression of TCF7L1A mRNA] (PMID 27941970)
- the compound inhibits the reaction [RX3 gene mutant form affects the expression of TCIRG1A mRNA] (PMID 27941970)
- the compound inhibits the reaction [RX3 gene mutant form affects the expression of TCNBA mRNA] (PMID 27941970)
- the compound inhibits the reaction [RX3 gene mutant form affects the expression of TCP1 mRNA] (PMID 27941970)
- the compound inhibits the reaction [RX3 gene mutant form affects the expression of TDG.2 mRNA] (PMID 27941970)
- the compound inhibits the reaction [RX3 gene mutant form affects the expression of TDH mRNA] (PMID 27941970)
- the compound inhibits the reaction [RX3 gene mutant form affects the expression of TDO2A mRNA] (PMID 27941970)
- the compound inhibits the reaction [RX3 gene mutant form affects the expression of TEAD3B mRNA] (PMID 27941970)
- the compound inhibits the reaction [RX3 gene mutant form affects the expression of TENM3 mRNA] (PMID 27941970)
- the compound inhibits the reaction [RX3 gene mutant form affects the expression of TENM4 mRNA] (PMID 27941970)
- the compound inhibits the reaction [RX3 gene mutant form affects the expression of TEPSIN mRNA] (PMID 27941970)
- the compound inhibits the reaction [RX3 gene mutant form affects the expression of TERF1 mRNA] (PMID 27941970)
- the compound inhibits the reaction [RX3 gene mutant form affects the expression of TESCB mRNA] (PMID 27941970)
- the compound inhibits the reaction [RX3 gene mutant form affects the expression of TES mRNA] (PMID 27941970)
- the compound inhibits the reaction [RX3 gene mutant form affects the expression of TEX2 mRNA] (PMID 27941970)
- the compound inhibits the reaction [RX3 gene mutant form affects the expression of TFA mRNA] (PMID 27941970)
- the compound inhibits the reaction [RX3 gene mutant form affects the expression of TFAP2A mRNA] (PMID 27941970)
- the compound inhibits the reaction [RX3 gene mutant form affects the expression of TFAP2D mRNA] (PMID 27941970)
- the compound inhibits the reaction [RX3 gene mutant form affects the expression of TFAP4 mRNA] (PMID 27941970)
- the compound inhibits the reaction [RX3 gene mutant form affects the expression of TFCP2L1 mRNA] (PMID 27941970)
- the compound inhibits the reaction [RX3 gene mutant form affects the expression of TFCP2 mRNA] (PMID 27941970)
- the compound inhibits the reaction [RX3 gene mutant form affects the expression of TFDP1B mRNA] (PMID 27941970)
- the compound inhibits the reaction [RX3 gene mutant form affects the expression of TFEB mRNA] (PMID 27941970)
- the compound inhibits the reaction [RX3 gene mutant form affects the expression of TGFBI mRNA] (PMID 27941970)
- the compound inhibits the reaction [RX3 gene mutant form affects the expression of TGIF1 mRNA] (PMID 27941970)
- the compound inhibits the reaction [RX3 gene mutant form affects the expression of TGM1L1 mRNA] (PMID 27941970)
- the compound inhibits the reaction [RX3 gene mutant form affects the expression of TGM1 mRNA] (PMID 27941970)
- the compound inhibits the reaction [RX3 gene mutant form affects the expression of TGM2A mRNA] (PMID 27941970)
- the compound inhibits the reaction [RX3 gene mutant form affects the expression of THAP1 mRNA] (PMID 27941970)
- the compound inhibits the reaction [RX3 gene mutant form affects the expression of THBS4A mRNA] (PMID 27941970)
- the compound inhibits the reaction [RX3 gene mutant form affects the expression of THG1L mRNA] (PMID 27941970)
- the compound inhibits the reaction [RX3 gene mutant form affects the expression of THSD7AA mRNA] (PMID 27941970)
- the compound inhibits the reaction [RX3 gene mutant form affects the expression of TIMM17A mRNA] (PMID 27941970)
- the compound inhibits the reaction [RX3 gene mutant form affects the expression of TIMM29 mRNA] (PMID 27941970)
- the compound inhibits the reaction [RX3 gene mutant form affects the expression of TIPARP mRNA] (PMID 27941970)
- the compound inhibits the reaction [RX3 gene mutant form affects the expression of TJP3 mRNA] (PMID 27941970)
- the compound inhibits the reaction [RX3 gene mutant form affects the expression of TKTB mRNA] (PMID 27941970)
- the compound inhibits the reaction [RX3 gene mutant form affects the expression of TLCD4B mRNA] (PMID 27941970)
- the compound inhibits the reaction [RX3 gene mutant form affects the expression of TM7SF3 mRNA] (PMID 27941970)
- the compound inhibits the reaction [RX3 gene mutant form affects the expression of TMA7 mRNA] (PMID 27941970)
- the compound inhibits the reaction [RX3 gene mutant form affects the expression of TMCC3 mRNA] (PMID 27941970)
- the compound inhibits the reaction [RX3 gene mutant form affects the expression of TMCO1 mRNA] (PMID 27941970)
- the compound inhibits the reaction [RX3 gene mutant form affects the expression of TMED3 mRNA] (PMID 27941970)
- the compound inhibits the reaction [RX3 gene mutant form affects the expression of TMED4 mRNA] (PMID 27941970)
- the compound inhibits the reaction [RX3 gene mutant form affects the expression of TMED9 mRNA] (PMID 27941970)
- the compound inhibits the reaction [RX3 gene mutant form affects the expression of TMEFF1B mRNA] (PMID 27941970)
- the compound inhibits the reaction [RX3 gene mutant form affects the expression of TMEM130 mRNA] (PMID 27941970)
- the compound inhibits the reaction [RX3 gene mutant form affects the expression of TMEM132E mRNA] (PMID 27941970)
- the compound inhibits the reaction [RX3 gene mutant form affects the expression of TMEM135 mRNA] (PMID 27941970)
- the compound inhibits the reaction [RX3 gene mutant form affects the expression of TMEM14A mRNA] (PMID 27941970)
- the compound inhibits the reaction [RX3 gene mutant form affects the expression of TMEM161B mRNA] (PMID 27941970)
- the compound inhibits the reaction [RX3 gene mutant form affects the expression of TMEM176L.2 mRNA] (PMID 27941970)
- the compound inhibits the reaction [RX3 gene mutant form affects the expression of TMEM184C mRNA] (PMID 27941970)
- the compound inhibits the reaction [RX3 gene mutant form affects the expression of TMEM203 mRNA] (PMID 27941970)
- the compound inhibits the reaction [RX3 gene mutant form affects the expression of TMEM229B mRNA] (PMID 27941970)
- the compound inhibits the reaction [RX3 gene mutant form affects the expression of TMEM258 mRNA] (PMID 27941970)
- the compound inhibits the reaction [RX3 gene mutant form affects the expression of TMEM30AA mRNA] (PMID 27941970)
- the compound inhibits the reaction [RX3 gene mutant form affects the expression of TMEM41AA mRNA] (PMID 27941970)
- the compound inhibits the reaction [RX3 gene mutant form affects the expression of TMEM41AB mRNA] (PMID 27941970)
- the compound inhibits the reaction [RX3 gene mutant form affects the expression of TMEM45B mRNA] (PMID 27941970)
- the compound inhibits the reaction [RX3 gene mutant form affects the expression of TMEM50A mRNA] (PMID 27941970)
- the compound inhibits the reaction [RX3 gene mutant form affects the expression of TMEM59 mRNA] (PMID 27941970)
- the compound inhibits the reaction [RX3 gene mutant form affects the expression of TMEM62 mRNA] (PMID 27941970)
- the compound inhibits the reaction [RX3 gene mutant form affects the expression of TMEM67 mRNA] (PMID 27941970)
- the compound inhibits the reaction [RX3 gene mutant form affects the expression of TMEM82 mRNA] (PMID 27941970)
- the compound inhibits the reaction [RX3 gene mutant form affects the expression of TMEM86B mRNA] (PMID 27941970)
- the compound inhibits the reaction [RX3 gene mutant form affects the expression of TMEM97 mRNA] (PMID 27941970)
- the compound inhibits the reaction [RX3 gene mutant form affects the expression of TMEM9B mRNA] (PMID 27941970)
- the compound inhibits the reaction [RX3 gene mutant form affects the expression of TMLHE mRNA] (PMID 27941970)
- the compound inhibits the reaction [RX3 gene mutant form affects the expression of TMOD4 mRNA] (PMID 27941970)
- the compound inhibits the reaction [RX3 gene mutant form affects the expression of TMPRSS13A mRNA] (PMID 27941970)
- the compound inhibits the reaction [RX3 gene mutant form affects the expression of TMPRSS2 mRNA] (PMID 27941970)
- the compound inhibits the reaction [RX3 gene mutant form affects the expression of TMSB4X mRNA] (PMID 27941970)
- the compound inhibits the reaction [RX3 gene mutant form affects the expression of TMX1 mRNA] (PMID 27941970)
- the compound inhibits the reaction [RX3 gene mutant form affects the expression of TNFRSF19 mRNA] (PMID 27941970)
- the compound inhibits the reaction [RX3 gene mutant form affects the expression of TNIKA mRNA] (PMID 27941970)
- the compound inhibits the reaction [RX3 gene mutant form affects the expression of TNIP1 mRNA] (PMID 27941970)
- the compound inhibits the reaction [RX3 gene mutant form affects the expression of TNK2B mRNA] (PMID 27941970)
- the compound inhibits the reaction [RX3 gene mutant form affects the expression of TNNI2A.2 mRNA] (PMID 27941970)
- the compound inhibits the reaction [RX3 gene mutant form affects the expression of TNRC6C1 mRNA] (PMID 27941970)
- the compound inhibits the reaction [RX3 gene mutant form affects the expression of TNS1A mRNA] (PMID 27941970)
- the compound inhibits the reaction [RX3 gene mutant form affects the expression of TOM1L2 mRNA] (PMID 27941970)
- the compound inhibits the reaction [RX3 gene mutant form affects the expression of TOMM20A mRNA] (PMID 27941970)
- the compound inhibits the reaction [RX3 gene mutant form affects the expression of TOMM34 mRNA] (PMID 27941970)
- the compound inhibits the reaction [RX3 gene mutant form affects the expression of TOMM40L mRNA] (PMID 27941970)
- the compound inhibits the reaction [RX3 gene mutant form affects the expression of TOMM7 mRNA] (PMID 27941970)

Compound: Dexamethasone (MeSH D003907)
